Data on one enzyme class from the literature (BRENDA)
Reaction: hydrolysis of poly(A), forming oligoribonucleotides and ultimately 3'-AMP

Natural substrates and products:
- endonuclease Vs are inosine-specific nucleases that cleave at the second phosphodiester bond 3' to inosine. The human enzyme is most active towards ssRNA but is much less active towards other substrates; Homo sapiens [Zhang 2014]
- the human endonuclease V ribonuclease is specific for inosine-containing RNA, it preferentially binds to RNA and efficiently hydrolyses the second phosphodiester bond located 3' to the inosine in unpaired inosine-containing ssRNA regions in dsRNA, at 5'-IIUI-3' and 5'-UIUU-3'. But hEndoV can also cleave ssDNA substrates containing deoxyinosine. RNA is preferred to DNA by the enzyme as a substrate; Homo sapiens [Morita 2013]
- rRNA + H2O -> ?; Bos taurus [Schroeder 1980]

Substrates and products:
- 32P-labelled 30mer ssDNA containing deoxyinosine and/or 21mer ssRNA containing inosine are used as substrates, as well as 32P-labelled 30mer ssDNA containing deoxyinosine; Homo sapiens [Morita 2013]
- single-stranded deoxyinosine-containing DNA (5'-GCTCGGCTICGGACCGAG-3') and inosine-containing RNA (5'-CUGACUICGGAUCAGGGCC-3') oligonucleotides are synthesized and used as substrates. Substrate-recognition specificity, overview; Homo sapiens [Zhang 2014]
- Poly(A) + H2O -> 3'-AMP; Bos taurus [Schroeder 1980]
- Poly(U) + H2O -> 3'-UMP; Bos taurus [Schroeder 1980]

Metals and ions:
- Mg2+ (required, residues Asp52, Glu100 and Asp126 are involved in metal binding); Homo sapiens [Zhang 2014]

KM:
- 0.0357 mM for Poly(A); Bos taurus [Schroeder 1980]

Specific activity:
- 0.014 µmol/min/mg; Bos taurus [Schroeder 1980]

Function:
- structure analysis and substrate-recognition mechanism, overview; Homo sapiens [Zhang 2014]
- evolution (the enzyme preserves the general RNase H-like structure, especially in the wedge motif, the metal-binding site and the hypoxanthine-binding pocket. The human enzyme also features several extra insertions and a characteristic four cysteine motif, in which Cys227 and Cys228, two cysteines that are highly conserved in higher eukaryotes, play important roles in catalysis); Homo sapiens [Zhang 2014]

Localisation:
- cytoplasm; Homo sapiens [Morita 2013]

Source tissue:
- fibroblast (dermal); Homo sapiens [Morita 2013]
- HEK-293T cell; Homo sapiens [Zhang 2014]
- thymus; Bos taurus [Schroeder 1980]

Variants:
- construction of truncated enzyme version representing residues Thr13-Ser250, i.e. hEndoV-SF. The mutant shows reduced enzyme activity compared to the wild-type full-length enzyme; Homo sapiens [Zhang 2014]
- C225S (site-directed mutagenesis, the mutant shows significantly reduced enzyme activity compared to the wild-type full-length enzyme); Homo sapiens [Zhang 2014]
- C226S (site-directed mutagenesis, the mutant shows significantly reduced enzyme activity compared to the wild-type full-length enzyme); Homo sapiens [Zhang 2014]
- C227S (site-directed mutagenesis, the mutant shows significantly reduced enzyme activity compared to the wild-type full-length enzyme); Homo sapiens [Zhang 2014]
- C228S (site-directed mutagenesis, the mutant shows significantly reduced enzyme activity compared to the wild-type full-length enzyme); Homo sapiens [Zhang 2014]
- D52A (site-directed mutagenesis of an active site residue, inactive mutant); Homo sapiens [Morita 2013]
- E100A (site-directed mutagenesis of an active site residue, the mutant shows highly reduced activity compared to the wild-type enzyme); Homo sapiens [Morita 2013]
- Y91A (site-directed mutagenesis of an active site residue, the mutant shows highly reduced activity compared to the wild-type enzyme); Homo sapiens [Morita 2013]

Subunits:
- x * 55000, recombinant N-terminally GST-tagged wild-type and mutant enzymes, SDS-PAGE; Homo sapiens [Morita 2013]
- monomer (1 * 27800, about, sequence calculation); Homo sapiens [Zhang 2014]

Molecular weight:
- 27800 Da (1 * 27800, about, sequence calculation); Homo sapiens [Zhang 2014]
- 28800 Da (recombinant His-tagged enzyme, gel filtration); Homo sapiens [Zhang 2014]
- 52300 Da (calf, SDS-PAGE); Bos taurus [Schroeder 1980]
- 55000 Da (x * 55000, recombinant N-terminally GST-tagged wild-type and mutant enzymes, SDS-PAGE); Homo sapiens [Morita 2013]

pH optimum:
- 5.8 (poly(A)); Bos taurus [Schroeder 1980]
- 8 (assay at); Homo sapiens [Zhang 2014]

Temperature optimum:
- 37 °C (assay at); Homo sapiens [Zhang 2014]
- 37-38 °C (poly(A)); Bos taurus [Schroeder 1980]

Storage:
- 6 Months, -20°C; Bos taurus [Schroeder 1980]

Crystal structure:
- purified recombinant His-tagged truncated enzyme mutant hEndoV-SF, sitting drop vapour diffusion method, mixing of 10 mg/ml protein in 20 mM Tris-HCl, pH 8.5, 300 mM NaCl, is mixed with 19% PEG 3350, 0.2 M sodium formate, 0.1 M Tris-HCl pH 7.5, or with 1.4 M ammonium sulfate, 0.2 M sodium acetate, 0.1 M Tris-HCl pH 7.5, as crystallization solution, method screening and optimization, 25°C, 2-3 days, X-ray diffraction structure determination and analysis at 2.3 a resolution; Homo sapiens [Zhang 2014]

Cloning:
- expression of His-tagged wild-type and mutant enzymes in Escherichia coli strain BL21(DE3); Homo sapiens [Zhang 2014]
- recombinant expression of C-terminally FLAG-V5-His6-tagged enzyme in HEK293 cell, recombinant expression of N-terminally GST-tagged wild-type and mutant enzymes in Escherichia coli; Homo sapiens [Morita 2013]

Purification:
- recombinant His-tagged wild-type and mutant enzymes from Escherichia coli strain BL21(DE3) by nickel affinity chromatography, dialysis, heparin affinity chromatography, and gel filtration; Homo sapiens [Zhang 2014]
- recombinant N-terminally GST-tagged wild-type and mutant enzymes from Escherichia coli by glutathione affinity chromatography; Homo sapiens [Morita 2013]

Enzyme: EC 3.1.27.8: Ribonuclease V.
Class: Hydrolases > Acting on ester bonds > Endoribonucleases producing 3'-phosphomonoesters
Synonyms: endonuclease V, EndoV, FLJ35220, FLJ35220 protein, hEndoV
Protein:
- calf; Bos taurus [Schroeder 1980]
- ENDOV (Q8N8Q3); Homo sapiens [Zhang 2014, Morita 2013]
Names used:
- endonuclease V; Homo sapiens [Zhang 2014, Morita 2013]
- EndoV; Homo sapiens [Zhang 2014]
- FLJ35220; Homo sapiens [Morita 2013]
- FLJ35220 protein; Homo sapiens [Morita 2013]
- hEndoV; Homo sapiens [Morita 2013]

References:
[Schroeder 1980] Schroeder, H.C.; Dose, K.; Zahn, R.K.; Mueller, W.E.G. Isolation and characterization of the novel polyadenylate- and polyuridylate-degrading acid endoribonuclease V from calf thymus (1980), J. Biol. Chem., 255, 5108-5112.
[Zhang 2014] Zhang, Z.; Hao, Z.; Wang, Z.; Li, Q.; Xie, W. Structure of human endonuclease V as an inosine-specific ribonuclease (2014), Acta Crystallogr. Sect. D, 70, 2286-2294.
[Morita 2013] Morita, Y.; Shibutani, T.; Nakanishi, N.; Nishikura, K.; Iwai, S.; Kuraoka, I. Human endonuclease V is a ribonuclease specific for inosine-containing RNA (2013), Nat. Commun., 4, 2273.